Reaction: a 2,3-dihydroxybenzoyl-[aryl-carrier protein] (MNXM1089652) + diphosphate (MNXM11) + AMP (MNXM728294) = an aryl-carrier protein (MNXM1089678) + ATP (MNXM3) + 2,3-dihydroxybenzoate (MNXM455)
Mass and charge balanced.
Compounds:
- a 2,3-dihydroxybenzoyl-[aryl-carrier protein] (MNXM1089652; metacycM:23-dihydroxybenzoyl-acp), C21H29N3O11PS*2, charge -1, SMILES [*]N[C@@H](COP(=O)([O-])OCC(C)(C)[C@@H](O)C(=O)NCCC(=O)NCCSC(=O)C1=C(O)C(O)=CC=C1)C([*])=O
- diphosphate (MNXM11; chebi:33019), HO7P2, charge -3, SMILES [H]OP(=O)([O-])OP(=O)([O-])[O-]
- AMP (MNXM728294; chebi:456215), C10H12N5O7P, charge -2, SMILES NC1=NC=NC2=C1N=CN2[C@@H]1O[C@H](COP(=O)([O-])[O-])[C@@H](O)[C@H]1O
- an aryl-carrier protein (MNXM1089678; metacycM:Aryl-Carrier-Proteins), C14H25N3O8PS*2, charge -1, SMILES [*]N[C@@H](COP(=O)([O-])OCC(C)(C)[C@@H](O)C(=O)NCCC(=O)NCCS)C([*])=O
- ATP (MNXM3; chebi:30616), C10H12N5O13P3, charge -4, SMILES NC1=NC=NC2=C1N=CN2[C@@H]1O[C@H](COP(=O)([O-])OP(=O)([O-])OP(=O)([O-])[O-])[C@@H](O)[C@H]1O
- 2,3-dihydroxybenzoate (MNXM455; chebi:36654), C7H5O4, charge -1, SMILES O=C([O-])C1=C(O)C(O)=CC=C1

The same reaction in each source database:
- MetaCyc: 2,3-dihydroxybenzoate + an aryl-carrier protein + ATP => a 2,3-dihydroxybenzoyl-[aryl-carrier protein] + AMP + diphosphate

Names: 2,3-dihydroxybenzoate--[aryl-carrier protein] ligase
EC numbers: 6.2.1.71 (2,3-dihydroxybenzoate--[aryl-carrier protein] ligase)
Source identifiers: MetaCyc RXN-19447
MetaNetX MNXR164323
